Organism: Homo sapiens
Source: DisGeNet, disease

Members (3):
1. FGF10, FGFR2, FGFR3

Category: Lacrimoauriculodentodigital syndrome